Caption: Carboxylation pathways potentially available for succinate production in E. coli. (A) PEP carboxylase (primary fermentative route). (B) NADH-linked malic enzyme (gluconeogenic). (C) NADPH-linked malic enzyme (gluconeogenic). (D) PEP carboxykinase (gluconeogenic). Genes encoding carboxylation activities are shown in bold. The energy in phosphoenolpyruvate is lost in the first pathway but conserved as ATP in the other three pathways. Pathway D is the dominant route for carboxylation in our succinate-producing strains of E. coli and in succinate-producing rumen bacteria. PEP, phosphoenolpyruvate; OAA, oxaloacetic acid.
Paper: Metabolic evolution of energy-conserving pathways for succinate production in Escherichia coli. Xueli Zhang, et al. Proc Natl Acad Sci U S A. 2009 Dec 1;106(48):20180-20185. PMC2777959, F2
Pathway figure: Carboxylation pathways potentially available for succinate production in E
